Curated chemical-gene interactions, Comparative Toxicogenomics Database (part 4 of 6)
Organism: Homo sapiens

- [Fulvestrant co-treated with the compound] results in decreased expression of TCF19 mRNA (PMID 19016759)
- the compound promotes the reaction [TP73 protein affects the activity of TEAD1 protein] (PMID 21245298)
- [the compound co-treated with Nanotubes, Carbon] results in decreased expression of TFAM protein (PMID 39033796)
- the compound inhibits the reaction [sodium arsenite results in increased phosphorylation of and results in decreased expression of TFEB protein] (PMID 38574842)
- TGFB1 protein results in increased susceptibility to the compound (PMID 17700525)
- [Fulvestrant co-treated with the compound] results in decreased expression of TIMELESS mRNA (PMID 19016759)
- the compound inhibits the reaction [TP73 protein results in increased expression of TMEM14C mRNA] (PMID 21245298)
- the compound inhibits the reaction [TNF protein results in decreased expression of TSC2 mRNA] (PMID 31676321)
- the compound inhibits the reaction [TNF protein results in decreased expression of TSC2 protein] (PMID 31676321)
- the compound inhibits the reaction [2,2'-azobis(2-amidinopropane) results in increased phosphorylation of TP53 protein] (PMID 30555576)
- the compound promotes the reaction [Caffeine inhibits the reaction [2,2'-azobis(2-amidinopropane) results in increased phosphorylation of TP53 protein]] (PMID 30555576)
- [the compound co-treated with Cisplatin] results in increased expression of TP73 protein (PMID 20686837)
- the compound inhibits the reaction [TP73 protein affects the activity of ZIC2 protein] (PMID 21245298)
- the compound inhibits the reaction [TP73 protein results in decreased expression of YPEL1 mRNA] (PMID 21245298)
- TP73 protein results in increased susceptibility to [the compound co-treated with Cisplatin] (PMID 20686837)
- [(+)-JQ1 compound co-treated with the compound] affects the expression of TRIB3 mRNA (PMID 25307878)
- [Fulvestrant co-treated with the compound] results in decreased expression of TTK mRNA (PMID 19016759)
- the compound promotes the reaction [2,4,4'-trichlorobiphenyl results in increased expression of ULK1 protein] (PMID 29518472)
- the compound promotes the reaction [2,5,2',5'-tetrachlorobiphenyl results in increased expression of ULK1 protein] (PMID 29518472)
- the compound promotes the reaction [Alpha-Amanitin results in increased expression of ULK1 protein] (PMID 37329965)
- the compound inhibits the reaction [sodium arsenite affects the splicing of UNC13A mRNA] (PMID 39536963)
- URI1 results in decreased susceptibility to the compound (PMID 21397856)
- benzyloxycarbonylleucyl-leucyl-leucine aldehyde inhibits the reaction [the compound inhibits the reaction [[[sodium arsenite results in increased abundance of Arsenic] which co-treated with Benzo(a)pyrene] results in increased expression of USP7 protein]] (PMID 32802178)
- the compound inhibits the reaction [[[sodium arsenite results in increased abundance of Arsenic] which co-treated with Benzo(a)pyrene] results in increased expression of USP7 protein] (PMID 32802178)
- [Curcumin analog co-treated with the compound] inhibits the reaction [Oxygen deficiency results in increased expression of VEGFA protein] (PMID 20554536)
- the compound inhibits the reaction [4-hydroxyestradiol results in increased expression of VEGFA protein] (PMID 15050414)
- the compound inhibits the reaction [Oxygen deficiency results in increased expression of VEGFA mRNA] (PMID 17968710)
- the compound inhibits the reaction [sodium arsenite results in increased expression of VIM protein] (PMID 28888487)
- the compound inhibits the reaction [arsenite results in increased splicing of XBP1 mRNA] (PMID 22215663)
- the compound promotes the reaction [Cisplatin results in decreased expression of XIAP protein] (PMID 18058806)
- [Fulvestrant co-treated with the compound] results in decreased expression of ZWINT mRNA (PMID 19016759)

Effects on cell and tissue processes:
- 2-(4-morpholinyl)-8-phenyl-4H-1-benzopyran-4-one analog inhibits the reaction [the compound results in increased activation of protein kinase B activity], in MCF-7 Cells (PMID 23255002)
- Arsenic Trioxide inhibits the reaction [the compound results in increased activation of protein kinase B activity], in MCF-7 Cells (PMID 23255002)
- cotylenin A analog inhibits the reaction [the compound results in increased activation of protein kinase B activity], in MCF-7 Cells (PMID 23255002)
- cotylenin A inhibits the reaction [the compound results in increased activation of protein kinase B activity], in MCF-7 Cells (PMID 23255002)
- cotylenin A inhibits the reaction [the compound results in increased activation of protein kinase B activity], in Lung, Cell Line, Tumor (PMID 23255002)
- cyanoginosin LR promotes the reaction [the compound results in increased activation of protein kinase B activity], in Liver, Cell Line (PMID 28984034)
- INS protein promotes the reaction [the compound results in increased activation of protein kinase B activity], in Liver, Cell Line (PMID 28984034)
- the compound inhibits the reaction [cyanoginosin LR promotes the reaction [INS protein results in increased activation of protein kinase B activity]], in Liver, Cell Line (PMID 28984034)
- the compound inhibits the reaction [INS protein promotes the reaction [cyanoginosin LR results in increased activation of protein kinase B activity]], in Liver, Cell Line (PMID 28984034)
- the compound promotes the reaction [cyanoginosin LR results in increased activation of protein kinase B activity], in Liver, Cell Line (PMID 28984034)
- the compound promotes the reaction [INS protein results in increased activation of protein kinase B activity], in Liver, Cell Line (PMID 28984034)
- the compound results in decreased activation of protein kinase B activity, in HEK293 Cells (PMID 25940091)
- the compound results in increased activation of protein kinase B activity, in Retinal Pigment Epithelium, Cell Line (PMID 24386346)
- the compound results in increased activation of protein kinase B activity, in MCF-7 Cells (PMID 23255002)
- the compound results in increased activation of protein kinase B activity, in Lung, Cell Line, Tumor (PMID 23255002)
- the compound results in increased activation of protein kinase B activity, in Liver, Cell Line (PMID 28984034)
- tanespimycin inhibits the reaction [the compound results in increased activation of protein kinase B activity], in MCF-7 Cells (PMID 23255002)
- the compound inhibits the reaction [[Dexamethasone co-treated with ascorbate-2-phosphate co-treated with beta-glycerophosphoric acid] results in increased alkaline phosphatase activity], in Dental Pulp, Mesenchymal Stem Cells, Cells, Cultured (PMID 23111315)
- the compound inhibits the reaction [[[Dexamethasone co-treated with ascorbate-2-phosphate co-treated with beta-glycerophosphoric acid] results in increased osteoblast differentiation] which results in increased alkaline phosphatase activity], in Dental Pulp, Mesenchymal Stem Cells, Cells, Cultured (PMID 23111315)
- the compound promotes the reaction [Cisplatin results in increased apoptotic DNA fragmentation], in HL-60 Cells (PMID 7728769)
- [2-morpholin-4-yl-6-thianthren-1-yl-pyran-4-one co-treated with the compound] results in increased apoptotic process, in Mammary Glands, Human, Cell Line, Tumor (PMID 20053781)
- 3-(3-chloro-4-hydroxyphenylamino)-4-(4-nitrophenyl)-1H-pyrrole-2,5-dione inhibits the reaction [[Paclitaxel co-treated with the compound] results in increased apoptotic process], in Mammary Glands, Human, Tumor Cells, Cultured (PMID 15753396)
- 3-methyladenine inhibits the reaction [the compound promotes the reaction [dorsomorphin results in increased apoptotic process]], in U937 Cells (PMID 31900833)
- 4-(5-benzo(1,3)dioxol-5-yl-4-pyridin-2-yl-1H-imidazol-2-yl)benzamide inhibits the reaction [TGFB1 protein inhibits the reaction [the compound results in increased apoptotic process]], in Mammary Glands, Human, Cell Line, Tumor (PMID 17700525)
- [7-hydroxystaurosporine co-treated with the compound] results in increased apoptotic process, in U937 Cells (PMID 15767555)
- [7-hydroxystaurosporine co-treated with the compound] results in increased apoptotic process, in Jurkat Cells (PMID 15767555)
- [7-hydroxystaurosporine co-treated with the compound] results in increased apoptotic process, in B-Lymphocytes, Cell Line, Tumor (PMID 15767555, 19223503)
- Aphidicolin promotes the reaction [the compound results in increased apoptotic process], in Mammary Glands, Human, Cell Line, Tumor (PMID 17700525)
- Boc-D-FMK inhibits the reaction [[the compound co-treated with 7-hydroxystaurosporine] results in increased apoptotic process], in U937 Cells (PMID 15767555)
- CDKN1A inhibits the reaction [the compound results in increased apoptotic process], in Cell Line, Tumor (PMID 11309295)
- Chloroquine inhibits the reaction [the compound promotes the reaction [dorsomorphin results in increased apoptotic process]], in U937 Cells (PMID 31900833)
- [Curcumin co-treated with the compound] results in increased apoptotic process, in B-Lymphocytes, Tumor Cells, Cultured (PMID 19373661)
- dorsomorphin promotes the reaction [the compound results in increased apoptotic process], in U937 Cells (PMID 31900833)
- Fluorouracil promotes the reaction [the compound results in increased apoptotic process], in Stomach, Cell Line, Tumor (PMID 19764996)
- IGF1 protein inhibits the reaction [the compound results in increased apoptotic process], in Cell Line, Tumor (PMID 12543789)
- KIT protein mutant form promotes the reaction [the compound results in increased apoptotic process], in Mast Cells, Cell Line (PMID 16597595)
- PRKCD protein inhibits the reaction [TGFB1 protein inhibits the reaction [the compound results in increased apoptotic process]], in Mammary Glands, Human, Cell Line, Tumor (PMID 17700525)
- [Puromycin co-treated with the compound co-treated with Methylphenazonium Methosulfate] promotes the reaction [rottlerin results in increased apoptotic process], in Pancreas, Neoplastic Stem Cells, Cells, Cultured (PMID 22902833)
- pyrazolanthrone inhibits the reaction [[the compound co-treated with 7-hydroxystaurosporine] results in increased apoptotic process], in U937 Cells (PMID 15767555)
- RELA protein inhibits the reaction [the compound promotes the reaction [Daunorubicin results in increased apoptotic process]], in Jurkat Cells (PMID 15878982)
- RICTOR protein inhibits the reaction [[the compound co-treated with bicalutamide] results in increased apoptotic process], in Prostate, Cell Line, Tumor (PMID 18776922)
- [rottlerin co-treated with the compound] results in increased apoptotic process, in Pancreas, Neoplastic Stem Cells, Cells, Cultured (PMID 22902833)
- rottlerin promotes the reaction [the compound results in increased apoptotic process], in Mammary Glands, Human, Cell Line, Tumor (PMID 17700525)
- RPTOR protein inhibits the reaction [[the compound co-treated with bicalutamide] results in increased apoptotic process], in Prostate, Cell Line, Tumor (PMID 18776922)
- S 1 (combination) promotes the reaction [the compound results in increased apoptotic process] (PMID 19764996)
- SB 216763 inhibits the reaction [[Paclitaxel co-treated with the compound] results in increased apoptotic process], in Mammary Glands, Human, Tumor Cells, Cultured (PMID 15753396)
- [the compound co-treated with Arsenic Trioxide] results in increased apoptotic process, in HL-60 Cells (PMID 25758096)
- [the compound co-treated with Arsenic Trioxide] results in increased apoptotic process, in U937 Cells (PMID 25758096)
- [the compound co-treated with bicalutamide] results in increased apoptotic process, in Prostate, Cell Line, Tumor (PMID 18776922)
- [the compound co-treated with Chloroquine] results in increased apoptotic process, in Brain, Cell Line, Tumor (PMID 23151917)
- [the compound co-treated with Cisplatin] results in increased apoptotic process, in Ovary, Cell Line, Tumor (PMID 20138251)
- [the compound co-treated with Paclitaxel] results in increased apoptotic process, in Mammary Glands, Human, Tumor Cells, Cultured (PMID 15753396)
- [the compound co-treated with TGFB1 protein] inhibits the reaction [Cadmium Chloride results in increased apoptotic process], in Kidney Tubules, Proximal, Cell Line, Transformed (PMID 28342888)
- the compound inhibits the reaction [Bortezomib results in increased apoptotic process], in Myeloid Cells, Cell Line, Tumor (PMID 16227402)
- the compound inhibits the reaction [didemnins results in increased apoptotic process], in HL-60 Cells (PMID 10361256)
- the compound inhibits the reaction [FAS protein results in increased apoptotic process], in Keratinocytes, Cells, Cultured (PMID 11692113)
- the compound inhibits the reaction [IFNG protein results in increased apoptotic process], in Prostate, Cell Line, Tumor (PMID 16427044)
- the compound inhibits the reaction [IGF2 protein inhibits the reaction [Cisplatin results in increased apoptotic process]], in Myoblasts, Skeletal, Cell Line, Tumor (PMID 12192598)
- the compound inhibits the reaction [Lipopolysaccharides inhibits the reaction [Daunorubicin results in increased apoptotic process]], in HT29 Cells (PMID 18789402)
- the compound inhibits the reaction [Lipopolysaccharides inhibits the reaction [Oxaliplatin results in increased apoptotic process]], in HT29 Cells (PMID 18789402)
- the compound inhibits the reaction [Selenomethionine results in increased apoptotic process], in Lung, Cell Line, Tumor (PMID 20680277)
- the compound inhibits the reaction [Thioguanine results in increased apoptotic process], in HCT116 Cells (PMID 18381446)
- the compound inhibits the reaction [TNF protein results in increased apoptotic process], in Caco-2 Cells (PMID 31676321)
- the compound inhibits the reaction [TNF protein results in increased apoptotic process], in Colon, Cell Line (PMID 31676321)
- the compound inhibits the reaction [tris(1,3-dichloro-2-propyl)phosphate results in increased apoptotic process], in Neurons, Cell Line, Tumor (PMID 28025121)
- the compound promotes the reaction [APP protein modified form results in increased apoptotic process], in Neurons, Cell Line, Tumor (PMID 16955484)
- the compound promotes the reaction [Artesunate results in increased apoptotic process], in Urinary Bladder, Cell Line, Tumor (PMID 33002460)
- the compound promotes the reaction [Cisplatin results in increased apoptotic process], in HL-60 Cells (PMID 7728769)
- the compound promotes the reaction [Cisplatin results in increased apoptotic process], in Ovary, Cell Line, Tumor (PMID 7728769)
- the compound promotes the reaction [Cisplatin results in increased apoptotic process], in Cervix Uteri, Cell Line, Tumor (PMID 18058806)
- the compound promotes the reaction [Daunorubicin results in increased apoptotic process], in Lymphocytes, Tumor Cells, Cultured (PMID 15878982)
- the compound promotes the reaction [dorsomorphin results in increased apoptotic process], in U937 Cells (PMID 31900833)
- the compound promotes the reaction [fludarabine results in increased apoptotic process], in Jurkat Cells (PMID 15850772)
- the compound promotes the reaction [fludarabine results in increased apoptotic process], in U937 Cells (PMID 15850772)
- the compound promotes the reaction [Fluorouracil results in increased apoptotic process], in Colon, Cell Line, Tumor (PMID 18075305)
- the compound promotes the reaction [Fluorouracil results in increased apoptotic process], in Stomach, Cell Line, Tumor (PMID 19764996)
- the compound promotes the reaction [Fluorouracil results in increased apoptotic process], in Breast (PMID 20682991)
- the compound promotes the reaction [ovatodiolide results in increased apoptotic process], in K562 Cells (PMID 38000454)
- the compound promotes the reaction [Resveratrol results in increased apoptotic process], in Breast, Cell Line, Tumor (PMID 25448084)
- the compound promotes the reaction [S 1 (combination) results in increased apoptotic process] (PMID 19764996)
- the compound promotes the reaction [[TNFSF10 protein results in increased susceptibility to Apigenin] which results in increased apoptotic process], in Liver, Cell Line, Tumor (PMID 29247770)
- [the compound results in decreased activity of EIF4E protein] which results in increased apoptotic process, in HCT116 Cells (PMID 19560264)
- [the compound results in decreased activity of MTOR protein] inhibits the reaction [Thioguanine results in increased apoptotic process], in HT29 Cells (PMID 18381446)
- [the compound results in decreased activity of MTOR protein] which results in decreased apoptotic process, in Lymphocytes (PMID 11602639)
- the compound results in decreased apoptotic process, in Lung, Blood Vessels, Endothelial Cells, Cells, Cultured (PMID 19323970)
- [the compound results in decreased expression of MDM2 protein] which results in increased apoptotic process, in HCT116 Cells (PMID 19560264)
- [the compound results in decreased phosphorylation of EIF4EBP1 protein] which results in increased apoptotic process, in Fibroblasts (PMID 11909977)
- the compound results in increased apoptotic process, in Cell Line, Tumor (PMID 11309295, 12543789, 15782132)
- the compound results in increased apoptotic process, in Dendritic Cells (PMID 11418477)
- the compound results in increased apoptotic process, in Insulin-Secreting Cells, Cells, Cultured (PMID 14578291)
- the compound results in increased apoptotic process, in Glucagon-Secreting Cells, Cells, Cultured (PMID 14578291)
- the compound results in increased apoptotic process, in B-Lymphocytes, Tumor Cells, Cultured (PMID 15878982)
- the compound results in increased apoptotic process, in T-Lymphocytes, Tumor Cells, Cultured (PMID 15878982)
- the compound results in increased apoptotic process, in Umbilical Veins, Endothelial Cells, Cells, Cultured (PMID 15940265)
- the compound results in increased apoptotic process, in Mast Cells, Cell Line (PMID 16597595)
- the compound results in increased apoptotic process, in Mammary Glands, Human, Cell Line, Tumor (PMID 17700525)
- the compound results in increased apoptotic process, in Aorta, Muscle, Smooth, Vascular, Cells, Cultured (PMID 18853254)
- the compound results in increased apoptotic process, in Kidney Tubules, Epithelial Cells (PMID 20017105)
- the compound results in increased apoptotic process, in Kidney, Podocytes (PMID 20017105)
- the compound results in increased apoptotic process, in Prostate, Cell Line, Tumor (PMID 21528311)
- the compound results in increased apoptotic process, in Pancreas, Cell Line, Tumor (PMID 17968710)
- the compound results in increased apoptotic process, in Myeloid Cells, Cell Line, Tumor (PMID 19698219)
- the compound results in increased apoptotic process, in B-Lymphocytes (PMID 19005412)
- the compound results in increased apoptotic process, in Stomach, Cell Line, Tumor (PMID 19764996)
- the compound results in increased apoptotic process (PMID 19764996)
- the compound results in increased apoptotic process, in U937 Cells (PMID 31900833)
- [the compound results in increased autophagy] inhibits the reaction [Ethanol results in increased apoptotic process], in U937 Cells (PMID 21410490)
- [the compound results in increased autophagy] inhibits the reaction [Ethanol results in increased apoptotic process], in Jurkat Cells (PMID 21410490)
- Tacrolimus inhibits the reaction [the compound results in increased apoptotic process], in Dendritic Cells (PMID 11418477)
- [tanespimycin co-treated with the compound] results in increased apoptotic process, in Myeloid Cells, Tumor Cells, Cultured (PMID 17121904)
- TP53 inhibits the reaction [the compound results in increased apoptotic process], in Cell Line, Tumor (PMID 11309295)
- Sevoflurane promotes the reaction [the compound results in increased autolysosome], in Neurons, Cell Line, Tumor (PMID 35472370)
- the compound promotes the reaction [Sevoflurane results in increased autolysosome], in Neurons, Cell Line, Tumor (PMID 35472370)
- the compound results in increased autolysosome, in Neurons, Cell Line, Tumor (PMID 35472370)
- [the compound co-treated with Tetradecanoylphorbol Acetate] results in increased autophagic cell death, in Monocytes, Cell Line (PMID 25446327)
- Berberine promotes the reaction [[the compound results in increased autophagosome organization] which results in increased autophagosome], in Lung, Cell Line, Tumor (PMID 36070022)
- Sevoflurane promotes the reaction [the compound results in increased autophagosome], in Neurons, Cell Line, Tumor (PMID 35472370)
- the compound inhibits the reaction [1,3-dichloro-2-propanol results in decreased autophagosome], in Hep G2 Cells (PMID 33581215)
- the compound promotes the reaction [[Berberine results in increased autophagosome organization] which results in increased autophagosome], in Lung, Cell Line, Tumor (PMID 36070022)
- the compound promotes the reaction [Sevoflurane results in increased autophagosome], in Neurons, Cell Line, Tumor (PMID 35472370)
- the compound results in increased autophagosome, in Neurons, Cell Line, Tumor (PMID 35472370)
- [the compound results in increased autophagosome organization] which results in increased autophagosome, in Lung, Cell Line, Tumor (PMID 36070022)
- the compound promotes the reaction [Cadmium Chloride results in increased autophagosome assembly], in A549 Cells, Cytoplasm (PMID 29179951)
- the compound results in increased autophagosome assembly, in Liver, Cell Line (PMID 27107786)
- the compound results in increased autophagosome assembly, in Neurons, Cell Line, Tumor (PMID 32430275)
- the compound results in increased autophagosome-lysosome fusion, in MCF-7 Cells (PMID 34523043)
- the compound results in increased autophagosome organization, in Lung, Cell Line, Tumor (PMID 36070022)
- 3-methyladenine inhibits the reaction [the compound results in increased autophagy], in Aorta, Endothelial Cells, Cells, Cultured (PMID 19815708)
- [Chloroquine co-treated with the compound] results in increased autophagy, in Neurons, Cell Line, Tumor (PMID 32382956)
- [Gossypol co-treated with the compound] results in increased autophagy, in Astrocytes, Cell Line, Tumor (PMID 20587533)
- Sevoflurane promotes the reaction [the compound results in increased autophagy], in Neurons, Cell Line, Tumor (PMID 35472370)
- [the compound co-treated with Ethanol] results in increased autophagy, in Mammary Glands, Human, Cell Line, Tumor (PMID 21410490)
- the compound inhibits the reaction [Deoxyglucose results in increased autophagy], in Pancreas, Cell Line, Tumor (PMID 20593179)
- the compound inhibits the reaction [Deoxyglucose results in increased autophagy], in Mammary Glands, Human, Cell Line, Tumor (PMID 20593179)
- the compound inhibits the reaction [Thioguanine results in increased autophagy], in HCT116 Cells (PMID 18381446)
- the compound inhibits the reaction [Thioguanine results in increased autophagy], in HT29 Cells (PMID 18381446)
- the compound inhibits the reaction [TNF protein results in decreased autophagy], in Caco-2 Cells (PMID 19527683)
- the compound promotes the reaction [[hydroquinone results in increased autophagy] which results in increased abundance of monodansylcadaverine], in Spleen, Lymphocytes, Cell Line (PMID 37148176)
- the compound promotes the reaction [Sevoflurane results in increased autophagy], in Neurons, Cell Line, Tumor (PMID 35472370)
- the compound promotes the reaction [tris(1,3-dichloro-2-propyl)phosphate results in increased autophagy], in Neurons, Cell Line, Tumor (PMID 28025121)
- the compound results in increased autophagy, in Lung, Cell Line, Tumor (PMID 19773376)
- the compound results in increased autophagy, in Aorta, Endothelial Cells, Cells, Cultured (PMID 19815708)
- the compound results in increased autophagy, in Retinal Pigment Epithelium, Cell Line (PMID 21212465)
- the compound results in increased autophagy, in Mammary Glands, Human, Cell Line, Tumor (PMID 19923913, 21233418, 21410490)
- the compound results in increased autophagy, in U937 Cells (PMID 21410490)
- the compound results in increased autophagy, in Jurkat Cells (PMID 21410490)
- the compound results in increased autophagy, in Bone Marrow, Myeloid Cells, Cell Line, Tumor (PMID 20574048)
- the compound results in increased autophagy, in Hep G2 Cells (PMID 24582693, 25042557)
- the compound results in increased autophagy, in Liver, Cell Line (PMID 27107786)
- the compound results in increased autophagy, in Breast, Cell Line, Tumor (PMID 29778718)
- the compound results in increased autophagy, in MCF-7 Cells (PMID 29778718)
- the compound results in increased autophagy, in B-Lymphocytes, Cell Line, Tumor (PMID 30338810)
- the compound results in increased autophagy, in Neurons, Cell Line, Tumor (PMID 35472370)
- the compound results in increased autophagy, in Human Umbilical Vein Endothelial Cells (PMID 33124469)
- [the compound results in increased autophagy] which affects the localization of SNCA protein, in Inclusion Bodies, Neurons, Cell Line, Tumor (PMID 19628769)
- [the compound results in increased autophagy] which affects the localization of SNCA protein mutant form, in Inclusion Bodies, Neurons, Cell Line, Tumor (PMID 19628769)
- the compound results in increased calcium-mediated signaling, in T-Lymphocytes, Cells, Cultured (PMID 10528133)
- [7-hydroxystaurosporine co-treated with the compound] results in decreased cell cycle, in B-Lymphocytes, Cell Line, Tumor (PMID 19223503)
- Lithium Chloride inhibits the reaction [the compound results in decreased cell cycle], in Mammary Glands, Human, Cell Line, Tumor (PMID 15753396)
- [the compound co-treated with TGFB1 protein] results in decreased cell cycle, in Keratinocytes, Cell Line (PMID 14979923)
- [the compound co-treated with TGFB1 protein] results in decreased cell cycle, in Mammary Glands, Human, Cell Line, Tumor (PMID 14979923)
- [the compound co-treated with TGFB1 protein] results in decreased cell cycle, in Mammary Glands, Human, Epithelial Cells, Cells, Cultured (PMID 14979923)

Compound: Sirolimus (MeSH D020123)
